TMEM214 (Homo sapiens): relations recorded in Comparative Toxicogenomics Database
Gene-to-gene relations here were derived automatically, often by joining two papers through a shared chemical. They need not mean that one gene acts on the other.

TMEM214 has its expression controlled by PPARA [PMID 19710929].
TMEM214 is affected by 17beta-hydroxy-5alpha-androstan-3-one [PMID 29581250]; Arsenic [PMID 25304211]; FR900359 [PMID 37730182]; Zinc deficiency [PMID 22171008]; acrolein [PMID 32699268, 32845096]; acrylamide [PMID 32763439]; alpha-pinene [PMID 32699268]; aristolochic acid A [PMID 33212167]; bisphenol A [PMID 31601247]; butanal [PMID 26079696]; cadmium atom [PMID 35301059]; caffeine [PMID 35688186]; cyclosporin A [PMID 20106945, 25562108, 27989131]; dicrotophos [PMID 28302478]; fulvestrant [PMID 31601247]; ivermectin [PMID 32959892]; ozone [PMID 32699268, 32845096, 35430440]; perfluorooctanoic acid [PMID 26879310]; pirinixic acid [PMID 19710929]; ribonucleotide; volatile organic compound [PMID 32699268].